Spermidine biosynthesis in Leptospira interrogans serogroup Icterohaemorrhagiae serovar Lai (strain 56601)

Class: Amine and polyamine biosynthesis

Sub-pathway: spermidine from putrescine
Step 1 of 1: Polyamine aminopropyltransferase 1, gene speE1 (LA_3811), UniProt Q8EZP1, EC 2.5.1.16
  S-adenosyl 3-(methylsulfanyl)propylamine + putrescine = S-methyl-5'-thioadenosine + spermidine + H(+) [RHEA:12721]
  Location: Cell membrane; Multi-pass membrane protein
  Evidence for the pathway: by sequence model
Step 1 of 1: Polyamine aminopropyltransferase 2, gene speE2 (LB_311), UniProt Q8EXA3, EC 2.5.1.16
  S-adenosyl 3-(methylsulfanyl)propylamine + putrescine = S-methyl-5'-thioadenosine + spermidine + H(+) [RHEA:12721]
  Location: Cytoplasm
  Evidence for the pathway: by sequence model
